Jasmonate (cpd05399) in ModelSEED biochemistry

formula C12H17O3, charge -1, mass 209.0; SMILES CC/C=C\C[C@H]1C(=O)CC[C@@H]1CC(=O)[O-]; InChIKey ZNJFBWYDHIGLCU-HWKXXFMVSA-M

Synonyms: (-)-Jasmonic acid; (-)-jasmonate; (-)-jasmonic acid; (3R,7R)-(-)-jasmonate; Jasmonic acid; jasmonic acid; {(1R,2R)-3-Oxo-2-[(Z)pent-2-enyl]cyclopent-2-enyl}acetic acid; {(1R,2R)-3-oxo-2-[(2Z)-pent-2-en-1-yl]cyclopentyl}acetate

KEGG C08491; MetaCyc CPD-734; ChEBI 58431

Formed in:
- (+)-7-Isojasmonic acid <=> Jasmonate (rxn24296)
- H2O + Methyl jasmonate <=> H+ + Methanol + Jasmonate (rxn40507, EC 3.1.1.1)
Consumed in:
- S-Adenosyl-L-methionine + Jasmonate <=> S-Adenosyl-homocysteine + Methyl jasmonate (rxn04012, EC 2.1.1.141)
- ATP + L-Isoleucine + Jasmonate <=> PPi + AMP + H+ + (-)-Jasmonoyl-L-isoleucine (rxn20909, EC 6.3.-.-)
- ATP + L-Valine + Jasmonate <=> PPi + AMP + H+ + (-) jasmonic acid L-valine (rxn20911, EC 6.3.-.-)
- ATP + L-Leucine + Jasmonate <=> PPi + AMP + H+ + (-) jasmonic acid L-leucine (rxn20912, EC 6.3.-.-)
- ATP + L-Phenylalanine + Jasmonate <=> PPi + AMP + H+ + (-) jasmonic acid L-phenylalanine (rxn20913, EC 6.3.-.-, 6.3.2.z)
- H2O + Jasmonate <=> 2 H+ + 11-Hydroxyjasmonates (rxn20925)
- H2O + Jasmonate <=> 2 H+ + E-12-hydroxyjasmonate (rxn37020)
- NADPH + O2 + H+ + Jasmonate => H2O + NADP + trans-11-hydroxyjasmonate (rxn41687)
- ATP + L-Isoleucine + Jasmonate <=> PPi + AMP + H+ + (+)-7-iso-JA-L-Ile (rxn41782)
- ATP + L-Alanine + Jasmonate <=> PPi + AMP + H+ + (+)-7-epi-jasmonoyl-L-alanine (rxn44882)
- NADPH + O2 + H+ + Jasmonate => H2O + NADP + E-12-hydroxyjasmonate (rxn48336, EC 1.14.13.228)
- O2 + 2-Oxoglutarate + Jasmonate => CO2 + Succinate + E-12-hydroxyjasmonate (rxn56249)